Av/b6 integrin
Type: complex
Organism: Homo sapiens
Identifier: SIGNOR-C179
Members: ITGAV, ITGB6

Targets:
- Av/b6 integrin (complex) up-regulates Cell_adhesion (phenotype) (indirect). PMID 25388208
- Av/b6 integrin (complex) up-regulates the activity of PTK2 (indirect). PMID 15688067
- Av/b6 integrin (complex) up-regulates the activity of TGFB1 by binding. PMID 21900405
- Av/b6 integrin (complex) up-regulates the activity of TGFB3 by binding. PMID 21900405